Regulon: MntR regulon
Organism: Acetobacter pasteurianus IFO 3283-01
Source: RegPrecise 3
Regulator type: Transcription factor
Regulation mode: repressor
Size: 2 genes in 2 operons
Method: comparative genomics reconstruction; positions are relative to the first gene's start codon
Biological process: Manganese homeostasis
Effector: Manganese ion, (Mn2+)
Regulator family: DtxR
Regulator locus tag: APA01_40860
Regulog: MntR - Rhodospirillales

Regulated operons:
Operon mntH
  Sites: AATATTCCATAAAGAATAAA at -141 (score 5.6); AATATAGCATATTGCATATT at -48 (score 5.7)
  mntH (APA01_40840): Manganese transporter, NRAMP family
Operon mntR
  Sites: AATATGCAATATGCTATATT at -157 (score 5.7); TTTATTCTTTATGGAATATT at -64 (score 5.6)
  mntR (APA01_40860): Manganese homeostasis transcriptional regulator MntR, DtxR family
